Left side:
- hydroxylamine: CHEBI:15429; formula H3NO, charge 0; SMILES NO
- pyruvate: CHEBI:15361; formula C3H3O3, charge -1; SMILES CC(=O)C(=O)[O-]
Right side:
- 2-(hydroxyimino)propanoate [pyruvate oxime]: CHEBI:57487; formula C3H4NO3, charge -1; SMILES CC(=NO)C(=O)[O-]
- H2O [water]: CHEBI:15377; formula H2O, charge 0; SMILES O
Reaction SMILES (left to right): NO.CC(=O)C(=O)[O-]>>CC(=NO)C(=O)[O-].[H]O[H]
Status: approved, chemically balanced.

Literature: PMID:14944588

These participants make up RHEA:87147: hydroxylamine + pyruvate = 2-(hydroxyimino)propanoate + H2O
Cross-references: MetaCyc RXN-3482
Comment: This reaction can occur spontaneously. Published in: Ono, Y., Enokiya, A., Masuko, D., Shoji, K. and Yamanaka, T. Pyruvic oxime dioxygenase from the heterotrophic nitrifier Alcaligenes faecalis: purification, and molecular and enzymatic properties. Plant Cell Physiol. 40 (1999) 47–52. DOI:10.1093/oxfordjournals.pcp.a029473
